Curated chemical-gene interactions, Comparative Toxicogenomics Database (part 36 of 50)
Organism: Mus musculus

- [Phenylbutazone co-treated with the compound] results in increased secretion of TNF protein (PMID 17328244)
- phlorofucofuroeckol A inhibits the reaction [the compound results in increased secretion of TNF protein] (PMID 21963823)
- pirinixic acid inhibits the reaction [the compound results in increased expression of TNF mRNA] (PMID 21300114)
- pirinixic acid inhibits the reaction [the compound results in increased secretion of TNF protein] (PMID 15968640)
- [Piroxicam co-treated with the compound] results in increased secretion of TNF protein (PMID 17328244)
- pitavastatin inhibits the reaction [the compound results in increased expression of TNF mRNA] (PMID 18323514)
- Plant Extracts inhibits the reaction [the compound results in increased expression of and results in increased secretion of TNF protein] (PMID 28137607)
- Plant Extracts inhibits the reaction [the compound results in increased expression of TNF mRNA] (PMID 19332304, 22082064, 23246826)
- Plant Extracts inhibits the reaction [the compound results in increased expression of TNF protein] (PMID 17568627, 22224493, 23246826)
- Plant Extracts inhibits the reaction [[the compound results in increased expression of TNF protein] which results in increased chemical synthesis of Nitric Oxide] (PMID 20708382)
- Plant Extracts inhibits the reaction [the compound results in increased secretion of TNF protein] (PMID 21375325, 21465277, 21827494)
- Plant Oils inhibits the reaction [the compound results in increased expression of TNF mRNA] (PMID 28906110)
- Plant Oils inhibits the reaction [the compound results in increased expression of TNF protein] (PMID 28906110)
- PNU-282987 inhibits the reaction [the compound results in increased expression of TNF mRNA] (PMID 35323499)
- Polyethylene analog inhibits the reaction [the compound results in increased secretion of TNF protein] (PMID 10602080)
- Polymyxin B inhibits the reaction [the compound results in increased expression of TNF mRNA] (PMID 12185005)
- Polymyxin B inhibits the reaction [the compound results in increased expression of TNF protein] (PMID 31442584)
- Polysaccharides inhibits the reaction [the compound results in increased expression of TNF mRNA] (PMID 21875662)
- Polysaccharides inhibits the reaction [the compound results in increased expression of TNF protein] (PMID 21322561, 21875662)
- Polystyrenes promotes the reaction [the compound results in increased expression of TNF mRNA] (PMID 35833596)
- Polystyrenes promotes the reaction [the compound results in increased expression of TNF protein] (PMID 35833596)
- praeruptorin A inhibits the reaction [the compound results in increased expression of TNF mRNA] (PMID 20842678)
- praeruptorin A inhibits the reaction [the compound results in increased expression of TNF protein] (PMID 20842678)
- praeruptorin C inhibits the reaction [the compound results in increased expression of TNF mRNA] (PMID 22083490)
- praeruptorin C inhibits the reaction [the compound results in increased expression of TNF protein] (PMID 22083490)
- praeruptorin E inhibits the reaction [the compound results in increased expression of TNF mRNA] (PMID 22083490)
- praeruptorin E inhibits the reaction [the compound results in increased expression of TNF protein] (PMID 22083490)
- Pravastatin inhibits the reaction [the compound results in increased expression of TNF mRNA] (PMID 18323514)
- Pravastatin promotes the reaction [[the compound co-treated with TNF] results in increased abundance of Nitric Oxide] (PMID 17729120)
- Prednisolone inhibits the reaction [[the compound co-treated with Galactosamine] results in increased expression of TNF protein] (PMID 20054000)
- prim-O-glucosylcimifugin inhibits the reaction [the compound results in increased expression of TNF protein] (PMID 28839360)
- Progesterone inhibits the reaction [the compound results in increased expression of TNF protein] (PMID 11063824)
- prolinedithiocarbamate inhibits the reaction [the compound results in increased expression of TNF mRNA] (PMID 22974838)
- prolinedithiocarbamate inhibits the reaction [the compound results in increased expression of TNF protein] (PMID 29906494)
- Propanil inhibits the reaction [the compound results in increased expression of TNF mRNA] (PMID 11312646, 9201266, 9221836)
- Propanil inhibits the reaction [the compound results in increased expression of TNF protein] (PMID 11312646, 9221836)
- Propofol inhibits the reaction [the compound results in increased expression of TNF mRNA] (PMID 19433076, 21307008)
- Propofol inhibits the reaction [the compound results in increased expression of TNF protein] (PMID 19433076, 21307008)
- protocatechuic acid inhibits the reaction [the compound results in increased secretion of TNF protein] (PMID 31306686)
- protosappanin A inhibits the reaction [the compound results in increased secretion of TNF protein] (PMID 28991528)
- pterostilbene inhibits the reaction [[the compound co-treated with Thioglycolates] results in increased expression of TNF mRNA] (PMID 22698256)
- pterostilbene inhibits the reaction [the compound results in increased expression of TNF mRNA] (PMID 22698256)
- pterostilbene inhibits the reaction [the compound results in increased expression of TNF protein] (PMID 23731018)
- pterostilbene inhibits the reaction [the compound results in increased secretion of TNF protein] (PMID 22698256)
- pyrazolanthrone inhibits the reaction [deoxynivalenol promotes the reaction [the compound results in increased expression of TNF mRNA]] (PMID 14644621)
- pyrazolanthrone inhibits the reaction [the compound results in increased expression of TNF mRNA] (PMID 14644621, 20712904, 23268108)
- pyrazolanthrone inhibits the reaction [the compound results in increased expression of TNF protein] (PMID 17464197, 29906494)
- pyrazolanthrone inhibits the reaction [the compound results in increased secretion of TNF protein] (PMID 26691871)
- pyrazolanthrone inhibits the reaction [trovafloxacin promotes the reaction [the compound results in increased secretion of TNF protein]] (PMID 24525298)
- pyrazole analog inhibits the reaction [the compound results in increased expression of TNF protein] (PMID 33094891)
- pyrrolidine dithiocarbamic acid inhibits the reaction [the compound results in increased expression of TNF protein] (PMID 18500357)
- pyrrolidine dithiocarbamic acid promotes the reaction [the compound results in increased secretion of TNF protein] (PMID 11699074)
- Pyruvates inhibits the reaction [the compound results in increased expression of TNF protein] (PMID 21316417)
- [Quercetin co-treated with the compound] results in decreased expression of TNF mRNA (PMID 38823456)
- [Quercetin co-treated with the compound] results in decreased expression of TNF protein (PMID 38823456)
- Quercetin inhibits the reaction [[the compound co-treated with Thioglycolates] results in increased expression of TNF mRNA] (PMID 22698256)
- Quercetin inhibits the reaction [the compound results in increased expression of TNF mRNA] (PMID 11543732, 12619901, 18809656)
- Quercetin inhibits the reaction [the compound results in increased expression of TNF protein] (PMID 11543732, 18720166, 18809656)
- Quercetin inhibits the reaction [the compound results in increased secretion of TNF protein] (PMID 10086329, 15630180, 16934226)
- quinoline analog inhibits the reaction [the compound results in increased expression of TNF protein] (PMID 16973359)
- quinone inhibits the reaction [the compound results in increased expression of TNF protein] (PMID 21235518)
- Raloxifene Hydrochloride inhibits the reaction [the compound results in increased secretion of TNF protein] (PMID 31470850)
- resolvin D1 inhibits the reaction [the compound results in increased secretion of TNF protein] (PMID 21724996)
- resolvin D2 inhibits the reaction [the compound results in increased secretion of TNF protein] (PMID 21724996)
- Resveratrol inhibits the reaction [[the compound co-treated with Thioglycolates] results in increased expression of TNF mRNA] (PMID 22698256)
- Resveratrol inhibits the reaction [the compound results in increased expression of and results in increased secretion of TNF protein] (PMID 22952890)
- Resveratrol inhibits the reaction [the compound results in increased expression of TNF] (PMID 19689081)
- Resveratrol inhibits the reaction [the compound results in increased expression of TNF mRNA] (PMID 20188786, 20712904, 22363816)
- Resveratrol inhibits the reaction [the compound results in increased expression of TNF protein] (PMID 15589480, 20188786, 20712904)
- Resveratrol inhibits the reaction [the compound results in increased secretion of TNF protein] (PMID 22118570, 22698256, 23973301)
- Resveratrol promotes the reaction [the compound results in increased expression of TNF mRNA] (PMID 10086329)
- Resveratrol promotes the reaction [the compound results in increased secretion of TNF protein] (PMID 10086329)
- rhein inhibits the reaction [the compound results in increased expression of TNF protein] (PMID 26784856)
- rhoifolin inhibits the reaction [the compound results in increased secretion of TNF protein] (PMID 32617861)
- [ridaifen-B co-treated with iodopravadoline] promotes the reaction [the compound results in increased expression of TNF protein] (PMID 29906493)
- Ro 31-8425 inhibits the reaction [the compound results in increased expression of TNF protein] (PMID 22102721)
- Rolipram inhibits the reaction [[the compound co-treated with deoxynivalenol] results in increased expression of TNF protein] (PMID 11922776)
- Rosmarinic Acid inhibits the reaction [the compound results in increased expression of TNF mRNA] (PMID 38103880)
- Rosmarinic Acid inhibits the reaction [the compound results in increased expression of TNF protein] (PMID 38103880)
- Rotenone inhibits the reaction [the compound results in increased expression of TNF protein] (PMID 29906494)
- Rutin inhibits the reaction [the compound results in increased expression of TNF mRNA] (PMID 29743444)
- Rutin inhibits the reaction [the compound results in increased expression of TNF protein] (PMID 29743444)
- S-allylcysteine inhibits the reaction [[the compound co-treated with Galactosamine] results in increased expression of TNF protein] (PMID 32453893)
- salvianolic acid A inhibits the reaction [the compound results in increased expression of TNF protein] (PMID 31654708)
- salvianolic acid A inhibits the reaction [the compound results in increased secretion of TNF protein] (PMID 31654708)
- salvianolic acid B inhibits the reaction [the compound results in increased secretion of TNF protein] (PMID 24991814)
- salvin inhibits the reaction [the compound results in increased secretion of TNF protein] (PMID 21375325)
- Saponins inhibits the reaction [the compound results in increased expression of TNF protein] (PMID 26363199)
- [SB 203580 co-treated with U 0126] inhibits the reaction [the compound results in increased expression of TNF protein] (PMID 16431125)
- SB 203580 inhibits the reaction [deoxynivalenol promotes the reaction [the compound results in increased expression of TNF mRNA]] (PMID 14644621)
- SB 203580 inhibits the reaction [deoxynivalenol promotes the reaction [the compound results in increased secretion of TNF protein]] (PMID 14644621)
- SB 203580 inhibits the reaction [the compound results in increased expression of TNF mRNA] (PMID 14644621, 20712904, 23268108)
- SB 203580 inhibits the reaction [the compound results in increased expression of TNF protein] (PMID 11543732, 15795323, 17464197)
- SB 203580 inhibits the reaction [the compound results in increased secretion of TNF protein] (PMID 14644621, 1970628, 24525298)
- scolymoside inhibits the reaction [the compound results in increased secretion of TNF protein] (PMID 31350693)
- scutellarein tetramethyl ether inhibits the reaction [the compound results in increased expression of TNF mRNA] (PMID 23535395)
- septilin inhibits the reaction [the compound results in increased expression of TNF protein] (PMID 20384571)
- sesamol inhibits the reaction [the compound results in increased secretion of TNF protein] (PMID 30261164)
- [Shiga Toxin 2 co-treated with the compound] results in increased expression of TNF mRNA (PMID 21731756)
- Silymarin inhibits the reaction [[the compound co-treated with Galactosamine] results in increased expression of TNF mRNA] (PMID 35691465)
- Silymarin inhibits the reaction [[the compound co-treated with Galactosamine] results in increased expression of TNF protein] (PMID 35691465)
- Simazine inhibits the reaction [the compound results in increased expression of TNF protein] (PMID 15256756)
- Simvastatin inhibits the reaction [the compound results in increased expression of TNF mRNA] (PMID 18504409)
- Simvastatin inhibits the reaction [the compound results in increased expression of TNF protein] (PMID 18504409, 21925249)
- Simvastatin promotes the reaction [[the compound co-treated with TNF] results in increased abundance of Nitric Oxide] (PMID 17729120)
- sinapinic acid inhibits the reaction [the compound results in increased expression of TNF mRNA] (PMID 18841975)
- Sirolimus inhibits the reaction [the compound results in increased secretion of TNF protein] (PMID 21600178)
- sirtinol inhibits the reaction [Resveratrol inhibits the reaction [the compound results in increased secretion of TNF protein]] (PMID 23973301)
- SN50 peptide inhibits the reaction [the compound results in increased expression of TNF mRNA] (PMID 33377310)
- SN50 peptide inhibits the reaction [the compound results in increased expression of TNF protein] (PMID 33377310)
- sodium arsenite inhibits the reaction [the compound results in increased expression of TNF mRNA] (PMID 16243048)
- sodium arsenite inhibits the reaction [the compound results in increased secretion of TNF protein] (PMID 16243048)
- [sodium arsenite results in increased abundance of Arsenic] inhibits the reaction [the compound results in increased expression of TNF mRNA] (PMID 33049506)
- [sodium arsenite results in increased abundance of Arsenic] inhibits the reaction [the compound results in increased secretion of TNF protein] (PMID 33049506)
- Sodium Benzoate inhibits the reaction [the compound results in increased secretion of TNF protein] (PMID 26706697)
- Sodium Salicylate inhibits the reaction [the compound results in increased expression of TNF mRNA] (PMID 9281604)
- Sodium Salicylate inhibits the reaction [the compound results in increased expression of TNF protein] (PMID 17568627)
- Sodium Salicylate inhibits the reaction [the compound results in increased secretion of TNF protein] (PMID 9281604)
- Sodium Selenite inhibits the reaction [the compound results in increased expression of TNF protein] (PMID 18481333)
- sophocarpine inhibits the reaction [the compound results in increased secretion of TNF protein] (PMID 21978812)
- sophoricoside inhibits the reaction [the compound results in increased expression of TNF mRNA] (PMID 37741537)
- sophoricoside inhibits the reaction [the compound results in increased expression of TNF protein] (PMID 37741537)
- soyasaponin Ab inhibits the reaction [the compound results in increased expression of TNF protein] (PMID 22060784)
- soyasaponin I inhibits the reaction [the compound results in increased expression of TNF protein] (PMID 20923188)
- spinasterol inhibits the reaction [the compound results in increased expression of TNF mRNA] (PMID 36671029)
- stearic acid promotes the reaction [the compound results in increased expression of TNF mRNA] (PMID 33810233)
- Sterols inhibits the reaction [the compound results in increased expression of TNF mRNA] (PMID 33631283)
- Sterols inhibits the reaction [the compound results in increased secretion of TNF protein] (PMID 33631283)
- stigmast-7-enol inhibits the reaction [the compound results in increased expression of TNF mRNA] (PMID 36671029)
- Stigmasterol inhibits the reaction [the compound results in increased expression of TNF mRNA] (PMID 23535395)
- Sulfasalazine inhibits the reaction [the compound results in increased expression of TNF mRNA] (PMID 20712904)
- [Sulindac co-treated with the compound] results in increased secretion of TNF protein (PMID 17328244)
- suplatast tosilate inhibits the reaction [the compound results in increased expression of TNF protein] (PMID 17296442)
- Tamoxifen inhibits the reaction [Estriol promotes the reaction [the compound results in increased expression of TNF protein]] (PMID 8979148)
- tanshinone analog inhibits the reaction [the compound results in increased expression of TNF protein] (PMID 29906494)
- t-butyloxycarbonyl-methionyl-leucyl-phenylalanine inhibits the reaction [resolvin D1 inhibits the reaction [the compound results in increased secretion of TNF protein]] (PMID 21724996)
- tempol inhibits the reaction [the compound results in increased expression of TNF protein] (PMID 15795323)
- terameprocol inhibits the reaction [the compound results in increased expression of TNF mRNA] (PMID 19133137, 21138578)
- terameprocol inhibits the reaction [the compound results in increased expression of TNF protein] (PMID 19133137, 21138578)
- tert-butylcatechol inhibits the reaction [the compound results in increased expression of TNF mRNA] (PMID 18499097)
- tert-butylcatechol inhibits the reaction [the compound results in increased expression of TNF protein] (PMID 18499097)
- Tetrachlorodibenzodioxin promotes the reaction [the compound results in increased expression of TNF mRNA] (PMID 12878042)
- Tetrachlorodibenzodioxin promotes the reaction [the compound results in increased expression of TNF protein] (PMID 20350561)
- Tetrahydropapaveroline inhibits the reaction [the compound results in increased expression of TNF mRNA] (PMID 8186192)
- Tetrahydropapaveroline inhibits the reaction [the compound results in increased expression of TNF protein] (PMID 8186192)
- Thalidomide analog inhibits the reaction [the compound results in increased expression of TNF protein] (PMID 26051520)
- Thalidomide inhibits the reaction [the compound results in increased expression of TNF protein] (PMID 26051520)
- [Thioglycolates co-treated with the compound] results in increased expression of TNF protein (PMID 25231984)
- Thymol inhibits the reaction [the compound results in increased expression of TNF protein] (PMID 30048646)
- timosaponin BIII inhibits the reaction [the compound results in increased expression of TNF mRNA] (PMID 30322157)
- timosaponin BIII inhibits the reaction [the compound results in increased expression of TNF protein] (PMID 30322157)
- timosaponin B-II inhibits the reaction [the compound results in increased expression of and results in increased secretion of TNF protein] (PMID 26540118)
- [TNFAIP3 gene mutant form results in increased susceptibility to the compound] which results in increased secretion of TNF protein (PMID 24453940)
- TNF protein affects the susceptibility to the compound (PMID 21081136)
- TNF protein results in increased susceptibility to [the compound co-treated with trovafloxacin] (PMID 24817034)
- TNFSF18 mutant form inhibits the reaction [the compound results in increased expression of TNF protein] (PMID 21951872)
- Tobacco Smoke Pollution promotes the reaction [[Palmitates co-treated with the compound] results in increased expression of TNF protein] (PMID 29864471)
- tocotrienol, delta inhibits the reaction [the compound results in increased expression of TNF mRNA] (PMID 22185406)
- tocotrienol, delta inhibits the reaction [the compound results in increased secretion of TNF protein] (PMID 22185406)
- tofacitinib inhibits the reaction [the compound results in increased expression of and results in increased secretion of TNF protein] (PMID 21383241)
- torularhodin inhibits the reaction [the compound results in increased expression of TNF mRNA] (PMID 36771110)
- Tosylphenylalanyl Chloromethyl Ketone inhibits the reaction [the compound results in increased expression of TNF protein] (PMID 15601679, 18706406)
- Tosylphenylalanyl Chloromethyl Ketone inhibits the reaction [manganese chloride promotes the reaction [the compound results in increased expression of TNF protein]] (PMID 15601679)
- trans-sodium crocetinate inhibits the reaction [the compound results in increased expression of TNF mRNA] (PMID 21925167)
- tricarbonyldichlororuthenium (II) dimer inhibits the reaction [the compound results in increased secretion of TNF protein] (PMID 33049506)
- triethylene glycol dimethacrylate inhibits the reaction [the compound results in increased secretion of TNF protein] (PMID 23182953)
- trilobatin inhibits the reaction [the compound results in increased expression of TNF mRNA] (PMID 25053100)
- trilobatin inhibits the reaction [the compound results in increased expression of TNF protein] (PMID 25053100)
- trilobatin inhibits the reaction [the compound results in increased secretion of TNF protein] (PMID 25053100)
- triptolide promotes the reaction [the compound results in increased expression of TNF mRNA] (PMID 30633930)
- Triterpenes inhibits the reaction [the compound results in increased expression of TNF protein] (PMID 25239868)
- Troglitazone inhibits the reaction [the compound results in increased expression of TNF mRNA] (PMID 10807946)
- Troglitazone inhibits the reaction [the compound results in increased expression of TNF protein] (PMID 10807946)
- trovafloxacin promotes the reaction [the compound results in increased expression of TNF protein] (PMID 24817034)
- trovafloxacin promotes the reaction [the compound results in increased secretion of TNF protein] (PMID 24525298, 32035082)
- U 0126 inhibits the reaction [the compound results in increased expression of TNF protein] (PMID 11543732, 17464197)
- U 0126 inhibits the reaction [the compound results in increased secretion of TNF protein] (PMID 1970628)
- U 0126 inhibits the reaction [trovafloxacin promotes the reaction [the compound results in increased secretion of TNF protein]] (PMID 24525298)
- Vaticanol B inhibits the reaction [the compound results in increased expression of and results in increased secretion of TNF protein] (PMID 17475668)
- VEGFC protein inhibits the reaction [the compound results in increased secretion of TNF protein] (PMID 33157413)
- Vitamin K 3 inhibits the reaction [the compound affects the localization of TNF protein] (PMID 20030669)
- Vitamin K 3 inhibits the reaction [the compound results in increased expression of TNF protein] (PMID 20030669)
- withaferin A inhibits the reaction [the compound results in increased secretion of TNF protein] (PMID 37467946)
- Wortmannin inhibits the reaction [the compound results in increased expression of TNF protein] (PMID 17464197)
- Wortmannin inhibits the reaction [Resveratrol inhibits the reaction [the compound results in increased expression of and results in increased secretion of TNF protein]] (PMID 22952890)
- Wortmannin inhibits the reaction [Resveratrol inhibits the reaction [the compound results in increased expression of TNF mRNA]] (PMID 22952890)
- Y 27632 promotes the reaction [[the compound co-treated with TNF] results in increased abundance of Nitric Oxide] (PMID 17729120)
- yu ping feng san inhibits the reaction [the compound results in increased expression of TNF mRNA] (PMID 24244327)
- yu ping feng san inhibits the reaction [the compound results in increased expression of TNF protein] (PMID 24244327)
- ZFP36 protein promotes the reaction [Nicotine inhibits the reaction [the compound results in increased expression of TNF mRNA]] (PMID 24095726)
- ZFP36 protein promotes the reaction [Nicotine inhibits the reaction [the compound results in increased expression of TNF protein]] (PMID 24095726)
- zinc protoporphyrin inhibits the reaction [8-oxoberberine inhibits the reaction [[the compound co-treated with Galactosamine] results in increased expression of TNF protein]] (PMID 35691465)
- zinc protoporphyrin inhibits the reaction [Nicotine inhibits the reaction [the compound results in increased expression of TNF mRNA]] (PMID 24095726)
- zinc protoporphyrin inhibits the reaction [sesamol inhibits the reaction [the compound results in increased secretion of TNF protein]] (PMID 30261164)
- zinc protoporphyrin inhibits the reaction [Simvastatin inhibits the reaction [the compound results in increased expression of TNF protein]] (PMID 21925249)
- zinc protoporphyrin inhibits the reaction [[sodium arsenite results in increased abundance of Arsenic] inhibits the reaction [the compound results in increased expression of TNF mRNA]] (PMID 33049506)
- zinc protoporphyrin inhibits the reaction [[sodium arsenite results in increased abundance of Arsenic] inhibits the reaction [the compound results in increased secretion of TNF protein]] (PMID 33049506)
- Zineb promotes the reaction [the compound results in increased expression of TNF protein] (PMID 15256756)
- [the compound co-treated with Galactose] results in increased expression of TNFAIP3 protein (PMID 34416243)
- [the compound co-treated with trovafloxacin] results in increased expression of TNFAIP3 mRNA (PMID 32035082)
- phenethyl isothiocyanate inhibits the reaction [the compound results in increased expression of TNFAIP3 mRNA] (PMID 20423518)
- TNFAIP3 gene mutant form results in increased susceptibility to the compound (PMID 24453940)
- Thymol inhibits the reaction [the compound results in increased expression of TNFRSF11A mRNA] (PMID 30048646)
- Thymol inhibits the reaction [the compound results in increased expression of TNFRSF11A protein] (PMID 30048646)
- Titanium promotes the reaction [the compound results in decreased expression of TNFRSF11B protein] (PMID 25446332)
- AICA ribonucleotide inhibits the reaction [the compound results in increased expression of TNFRSF1A protein] (PMID 22025971)
- Dexamethasone inhibits the reaction [the compound results in increased expression of TNFRSF1A protein] (PMID 37177863)
- dorsomorphin inhibits the reaction [the compound results in increased expression of TNFRSF1A protein] (PMID 22025971)
- the compound inhibits the reaction [Indirubin E804 results in decreased expression of TNFRSF1A mRNA] (PMID 23107598)
- notoginsenoside R1 inhibits the reaction [the compound results in increased expression of TNFRSF1A mRNA] (PMID 23170834)
- Resveratrol inhibits the reaction [the compound results in increased expression of TNFRSF1A protein] (PMID 22025971)
- TNFRSF1A protein affects the reaction [the compound results in decreased expression of TNFRSF1B protein] (PMID 37177863)
- TNFRSF1A protein affects the reaction [the compound results in increased expression of TNFSF11 protein] (PMID 37177863)
- Dexamethasone inhibits the reaction [the compound results in decreased expression of TNFRSF1B protein] (PMID 37177863)
- (+)-JQ1 compound inhibits the reaction [the compound results in increased expression of TNFRSF1B mRNA] (PMID 25890327)
- procyanidin B3 inhibits the reaction [the compound results in increased expression of TNFRSF1B mRNA] (PMID 22169119)
- terameprocol inhibits the reaction [the compound results in increased expression of TNFRSF1B protein] (PMID 19133137)
- 3,4-dihydroxybenzohydroxamic acid inhibits the reaction [the compound results in increased expression of TNFSF10 mRNA] (PMID 25843059)
- Dexamethasone inhibits the reaction [the compound results in increased expression of TNFSF11 protein] (PMID 37177863)
- Tetrachlorodibenzodioxin promotes the reaction [the compound results in increased expression of TNFSF13 mRNA] (PMID 21131560)
- [Tetrachlorodibenzodioxin co-treated with the compound] results in increased expression of TNFSF13B mRNA (PMID 21131560)
- Dexamethasone inhibits the reaction [the compound results in increased expression of TNFSF18 protein] (PMID 21951872)
- TNFSF18 results in increased susceptibility to the compound (PMID 21951872)
- Dexamethasone inhibits the reaction [the compound results in decreased expression of TNP1 mRNA] (PMID 22185406)
- Quercetin inhibits the reaction [the compound results in decreased expression of TNP1 mRNA] (PMID 22185406)
- tocotrienol, delta inhibits the reaction [the compound results in decreased expression of TNP1 mRNA] (PMID 22185406)
- Estradiol inhibits the reaction [the compound results in increased expression of TNS1 mRNA] (PMID 16977382)
- methyldithiocarbamate inhibits the reaction [the compound affects the expression of TOR1AIP2 mRNA] (PMID 24056979)
- genipin inhibits the reaction [the compound results in increased expression of TOR3A mRNA] (PMID 22687549)
- (+)-JQ1 compound inhibits the reaction [the compound results in increased expression of TOR3A mRNA] (PMID 25890327)
- [Tetrachlorodibenzodioxin co-treated with the compound] results in increased methylation of TPST2 gene (PMID 21212295)
- Dexamethasone inhibits the reaction [the compound results in increased expression of TRAF1 mRNA] (PMID 22185406)
- (+)-JQ1 compound inhibits the reaction [the compound results in increased expression of TRAF1 mRNA] (PMID 25890327)
- Quercetin inhibits the reaction [the compound results in increased expression of TRAF1 mRNA] (PMID 22185406)
- tocotrienol, delta inhibits the reaction [the compound results in increased expression of TRAF1 mRNA] (PMID 22185406)
- cinnamaldehyde inhibits the reaction [the compound results in increased expression of TRAF6 mRNA] (PMID 18306459)
- the compound results in increased ubiquitination of and results in increased activity of TRAF6 protein (PMID 22925919)
- Resveratrol inhibits the reaction [the compound results in increased expression of TRAF6 mRNA] (PMID 22925919)

Compound: Lipopolysaccharides (MeSH D008070)
